Reaction: H2O + Bifenthrin <-> 3-(2-Chloro-3,3,3-trifluoroprop-1-en-1-yl)-2,2-dimethylcyclopropanecarboxylate + (2-Methylbiphenyl-3-yl)methanol (SABIO-RK)

Sphingobium wenxiniae: pyrethroid hydrolase (EC 3.1.1.88), pytH (C0LA90). Source: Cloning of a novel pyrethroid-hydrolyzing carboxylesterase gene from Sphingobium sp. strain JZ-1 and characterization of the gene product (PMID 19581484).
  - H2O + Bifenthrin => (2-Methylbiphenyl-3-yl)methanol + 3-(2-Chloro-3,3,3-trifluoroprop-1-en-1-yl)-2,2-dimethylcyclopropanecarboxylate; rate law Michaelis-Menten; recombinant; pH 7.5, 37 °C; kcat 0.44 ± 0.02 s^-1, kcat/Km(Bifenthrin) 2.7e+05 ± 1e+04 M^-1 s^-1, Km(Bifenthrin) 1.586e-06 ± 7.2e-08 M